Curated chemical-gene interactions, Comparative Toxicogenomics Database
Organism: Mus musculus

The compound results in increased expression of mRNA:
- Amfr (PMID 22313999)

Compound: danggui-shaoyao-san (MeSH C531150)
